Sea Anemone Peptide Toxin, Class 1 (BgK)
Organism: Homo sapiens
Source: TCDB, family

Members (3):
1. MMP14, MMP23B, VTN